# plipastatin/fengycin lipopeptide synthetase C
KEGG ortholog K15666
Symbol: ppsC, fenE

## Pathways
- Nonribosomal peptide structures (map01054)

## Functional classification
- KEGG Orthology (KO) > Brite Hierarchies > Protein families: metabolism > Polyketide biosynthesis proteins
- Polyketide biosynthesis proteins > Nonribosomal peptide synthetase (NRPS) > Linear NRPS > Fengycin family lipopeptide synthetase

## Genes in model organisms
- Bacillus subtilis subsp. subtilis 168: ppsC

## References
- Tapi A et al. New approach for the detection of non-ribosomal peptide synthetase genes in Bacillus strains by polymerase chain reaction. Appl Microbiol Biotechnol 85:1521-31 (2010) doi:10.1007/s00253-009-2176-4
- Tsuge K et al. The genes degQ, pps, and lpa-8 (sfp) are responsible for conversion of Bacillus subtilis 168 to plipastatin production. Antimicrob Agents Chemother 43:2183-92 (1999) doi:10.1128/AAC.43.9.2183
- Wu CY et al. Nonribosomal synthesis of fengycin on an enzyme complex formed by fengycin synthetases. J Biol Chem 282:5608-16 (2007) doi:10.1074/jbc.M609726200
